A human signalling or metabolic network element (an asterisk marks a variant)

[Definition]
EGFR* -> GRB2 -> SOS -> RAS -> RAF -> MEK -> ERK

[Steps]
1) EGFR* activates GRB2.
2) GRB2 activates SOS (SOS1, SOS2).
3) SOS activates RAS (HRAS, KRAS, NRAS).
4) RAS activates RAF (ARAF, BRAF, RAF1).
5) RAF activates MEK (MAP2K1, MAP2K2).
6) MEK activates ERK (MAPK1, MAPK3).

[Variants]
1956v4 (EGFR*)  EGFR overexpression

[Genes]
EGFR; epidermal growth factor receptor (GeneID 1956)
GRB2; growth factor receptor bound protein 2 (GeneID 2885)
SOS1; SOS Ras/Rac guanine nucleotide exchange factor 1 (GeneID 6654)
SOS2; SOS Ras/Rho guanine nucleotide exchange factor 2 (GeneID 6655)
HRAS; HRas proto-oncogene, GTPase (GeneID 3265)
KRAS; KRAS proto-oncogene, GTPase (GeneID 3845)
NRAS; NRAS proto-oncogene, GTPase (GeneID 4893)
ARAF; A-Raf proto-oncogene, serine/threonine kinase (GeneID 369)
BRAF; B-Raf proto-oncogene, serine/threonine kinase (GeneID 673)
RAF1; Raf-1 proto-oncogene, serine/threonine kinase (GeneID 5894)
MAP2K1; mitogen-activated protein kinase kinase 1 (GeneID 5604)
MAP2K2; mitogen-activated protein kinase kinase 2 (GeneID 5605)
MAPK1; mitogen-activated protein kinase 1 (GeneID 5594)
MAPK3; mitogen-activated protein kinase 3 (GeneID 5595)

The network described above: EGFR-overexpression to RAS-ERK signaling pathway
KEGG network element N00041, Homo sapiens
Type: Variant

[Network maps]
Colorectal cancer (nt06260)
Bladder cancer (nt06265)
Non-small cell lung cancer (nt06266)
Breast cancer (nt06270)
Glioma (nt06273)
ERK signaling (cancer) (nt06210)

[Pathways]
Colorectal cancer (hsa05210)
Glioma (hsa05214)
Bladder cancer (hsa05219)
Breast cancer (hsa05224)
Non-small cell lung cancer (hsa05223)

[Diseases]
Colorectal cancer (H00020)
Glioma (H00042)
Bladder cancer (H00022)
Breast cancer (H00031)
Non-small cell lung cancer (H00014)

[References]
Bansal K et al. Molecular biology of human gliomas. Technol Cancer Res Treat 5:185-94 (2006) doi:10.1177/153303460600500302
Wolff EM et al. Mechanisms of Disease: genetic and epigenetic alterations that drive bladder cancer. Nat Clin Pract Urol 2:502-10 (2005) doi:10.1038/ncpuro0318
Alanazi IO and Khan Z. Understanding EGFR Signaling in Breast Cancer and Breast Cancer Stem Cells: Overexpression and Therapeutic Implications. Asian Pac J Cancer Prev 17:445-53 (2016) doi:10.7314/APJCP.2016.17.2.445
Wang D et al. The Crosstalk of PTGS2 and EGF Signaling Pathways in Colorectal Cancer. Cancers (Basel) 3:3894-908 (2011) doi:10.3390/cancers3043894
